MNXR137627: b-ketoacyl synthetase (Iso-C17:0)

Reaction: 5 CO2 + 10 NADP(+) + 5 ACP + Iso-C17:0 ACP + 5 H2O = 5 Malonyl-acyl-carrierprotein- + 10 NADPH + Iso-C7:0 ACP
Not balanced or not checked.
Compounds:
- CO2 (MNXM13; chebi:16526), CO2, charge 0, SMILES O=C=O
- NADP(+) (MNXM5; chebi:58349), C21H25N7O17P3, charge -3, SMILES NC(=O)C1=CC=C[N+]([C@@H]2O[C@H](COP(=O)([O-])OP(=O)([O-])OC[C@H]3O[C@@H](N4C=NC5=C4N=CN=C5N)[C@H](OP(=O)([O-])[O-])[C@@H]3O)[C@@H](O)[C@H]2O)=C1
- ACP (MNXM740696; seedM:cpd11493)
- Iso-C17:0 ACP (MNXM8754; seedM:cpd17007)
- H2O (WATER; mnx:WATER), H2O, charge 0, SMILES [H]O[H]
- Malonyl-acyl-carrierprotein- (MNXM731940; seedM:cpd11492)
- NADPH (MNXM738702; chebi:57783), C21H26N7O17P3, charge -4, SMILES NC(=O)C1=CN([C@@H]2O[C@H](COP(=O)([O-])OP(=O)([O-])OC[C@H]3O[C@@H](N4C=NC5=C4N=CN=C5N)[C@H](OP(=O)([O-])[O-])[C@@H]3O)[C@@H](O)[C@H]2O)C=CC1
- Iso-C7:0 ACP (MNXM7450; seedM:cpd17014)
EC numbers: 2.3.1.41 (beta-ketoacyl-[acyl-carrier-protein] synthase I)

The same reaction in each source database:
- ModelSEED rxn13672 (b-ketoacyl synthetase (Iso-C17:0); C170ISN): 10 NADPH + 10 H+ + 5 Malonyl-acyl-carrierprotein- + Iso-C7:0 ACP = 5 H2O + 10 NADP + 5 CO2 + 5 ACP + Iso-C17:0 ACP
